Set: KEGG_PHOSPHATIDYLINOSITOL_SIGNALING_SYSTEM
Species: Arabidopsis thaliana
Database: PlantGSEA
Description: Phosphatidylinositol signaling system

NA
Authors: Liming Lai and Xijin Ge
Collection: KEGG

Genes (34):
- CAM1 (calmodulin 1)
- FAB1A (1-phosphatidylinositol-3-phosphate 5-kinase FAB1A)
- DGK2 (diacylglycerol kinase 2)
- PIS2 (Putative CDP-diacylglycerol-inositol 3-phosphatidyltransferase 2)
- PEN2
- CDS1 (CDP-diacylglycerol synthase 1)
- PIP5K1 (phosphatidylinositol-4-phosphate 5-kinase 1)
- PIP5K5 (phosphatidylinositol- 4-phosphate 5-kinase 5)
- AT4G08170 (Inositol 1,3,4-trisphosphate 5/6-kinase family protein)
- PIS1 (phosphatidylinositol synthase 1)
- DGK1 (diacylglycerol kinase1)
- CAM2 (calmodulin 2)
- PIPK11 (Phosphatidylinositol-4-phosphate 5-kinase, core)
- CAM3 (calmodulin 3)
- PEN3
- AT4G26770 (Phosphatidate cytidylyltransferase family protein)
- SAL1 (SAL1 phosphatase-like protein)
- FAB1C (FORMS APLOID AND BINUCLEATE CELLS 1C)
- CAM4 (calmodulin 4)
- FAB1B (phosphatidylinositol-4-phosphate 5-kinase family protein)
- AT2G40116 (Phosphoinositide-specific phospholipase C family protein)
- VTC4 (Inositol monophosphatase family protein)
- PIP5K3 (1-phosphatidylinositol-4-phosphate 5-kinase 3)
- AT5G57580 (Calmodulin-binding protein)
- VPS34 (vacuolar protein sorting 34)
- PI-4KBETA1 (phosphatidylinositol 4-OH kinase beta1)
- ATPI4K ALPHA (Phosphatidylinositol 3- and 4-kinase family protein)
- PIP5K2 (phosphatidylinositol-4-phosphate 5-kinase 2)
- CAM7 (calmodulin 7)
- AT1G10900 (Phosphatidylinositol-4-phosphate 5-kinase family protein)
- PIP5K4 (phosphatidyl inositol monophosphate 5 kinase 4)
- PIP5K6 (Phosphatidylinositol-4-phosphate 5-kinase family protein)
- AT1G60890 (Phosphatidylinositol-4-phosphate 5-kinase family protein)
- PIPK10 (phosphatidylinositol phosphate kinase 10)
